# CREB1 (cAMP responsive element binding protein 1) (part 3 of 3)

Organism: Homo sapiens
Source: CollecTRI2
Regulator class: DNA-binding transcription factor
Content: signed links from curated resources and from text mining of abstracts (ExTRI2); counts in brackets are statements of an increase or a decrease

Activated targets, continued:
- NRN1: ExTRI2, NTNU Curated (3 up, 0 down); PMID 14664806, 16010668, 28069924
- FOSL2: ExTRI2 (5 up, 1 down); PMID 11739719, 10802034, 16691439, 26300473, 16190871
- SLC25A12: ExTRI2; PMID 30321589
- IL11: ExTRI2 (9 up, 0 down); PMID 22138297, 19251839, 31140860, 27885183, 30482850, 19665600
- CDC25A: ExTRI2; PMID 19075569
- GCK: ExTRI2; PMID 25074928
- TGFBR2: ExTRI2, NTNU Curated (3 up, 0 down); PMID 20629536, 10567368, 34576190
- NR3C1: ExTRI2, TFactS, GEREDB, NTNU Curated (3 up, 1 down); PMID 9259052, 20018896, 17982880, 16319314, 20922465
- GAD1: TFactS; PMID 14973073
- GDNF: ExTRI2, TFactS (31 up, 2 down); PMID 16554484, 32183903, 31905925, 10652269, 31669104, 33125618, 32800853, 31762231 and 13 more
- SLC5A1: ExTRI2 (3 up, 1 down); PMID 25936754, 35189429, 25600494, 26429938
- CAMK2G: ExTRI2; PMID 19233146
- DKK1: ExTRI2 (4 up, 0 down); PMID 33420361, 26607269
- NFKBIZ (NFKB inhibitor zeta): GEREDB, Pavlidis2021; PMID 15527973
- FOS: ExTRI2, TRRUST, TFactS, SIGNOR, GEREDB, NTNU Curated, Pavlidis2021, DoRothEA_A (152 up, 11 down); PMID 12432566, 17668895, 11739600, 20551291, 12773552, 12231642, 18180320, 1840296 and 153 more
- CACNA1S: ExTRI2, TFactS (4 up, 0 down); PMID 10594, 12407098, 11956331
- TG: ExTRI2, TFactS, NTNU Curated, DoRothEA_A (2 up, 0 down); PMID 10976922
- PARK7: ExTRI2 (3 up, 0 down); PMID 36902085
- PMEL: ExTRI2; PMID 36038012
- DHX9: ExTRI2, GEREDB (2 up, 0 down); PMID 12851713, 15312759
- CDCA8: ExTRI2; PMID 26170459
- DCN: ExTRI2; PMID 7935375
- GABARAPL1: ExTRI2; PMID 26474850
- AQP4: ExTRI2 (2 up, 0 down); PMID 25877820
- PJA1: ExTRI2; PMID 37712419
- PAX6: ExTRI2; PMID 20801218
- CIDEC: ExTRI2, NTNU Curated (2 up, 0 down); PMID 23220584
- CAMP: ExTRI2; PMID 7907782
- ID1: ExTRI2, GEREDB (3 up, 0 down); PMID 19212692, 26348574, 31672960, 18701499, 31355336, 18758906, 21147226
- LDHA: ExTRI2, TFactS, NTNU Curated, Pavlidis2021; PMID 7998973, 9632793, 32821160, 27150057
- SOCS1: ExTRI2 (2 up, 0 down); PMID 38135025, 21593151
- KITLG: ExTRI2 (4 up, 1 down); PMID 32046389, 32495040
- TFEB: ExTRI2 (2 up, 0 down); PMID 25383523, 30158533, 28446510
- IL23R: ExTRI2; PMID 29935220
- TPO: NTNU Curated; PMID 10976922
- ZFP36: ExTRI2, TFactS (2 up, 0 down); PMID 14973073, 28287161
- MMP13: ExTRI2, NTNU Curated (7 up, 0 down); PMID 22505473, 26378022, 22726539, 34643237, 20847309, 31308631, 15498796, 19815709
- TLX2: ExTRI2; PMID 21168206
- PRSS12: ExTRI2, NTNU Curated; PMID 24145027
- PDE4B (phosphodiesterase 4B): ExTRI2, GEREDB (2 up, 0 down); PMID 12065634, 16299053, 35957809
- PPARGC1A: ExTRI2, SIGNOR, GEREDB, NTNU Curated (68 up, 3 down); PMID 11557984, 20359506, 17018277, 17451429, 19583954, 15653680, 21156859, 22980225 and 71 more
- SST: ExTRI2, TFactS, GOA, NTNU Curated (27 up, 7 down); PMID 1655749, 1974651, 7745688, 8393039, 1347642, 1350057, 1352885, 8794339 and 30 more
- HULC: NTNU Curated; PMID 20423907
- GOLPH3: ExTRI2; PMID 30934642
- WNT10B: ExTRI2, NTNU Curated (4 up, 0 down); PMID 18957421, 30525243, 35866149, 33614622
- NFKBIA: ExTRI2 (2 up, 0 down); PMID 22753407
- NKX6-2: TFactS; PMID 14973073
- DCTN1: ExTRI2; PMID 36869204
- BRCA1 (BRCA1 DNA repair associated): ExTRI2, TFactS, NTNU Curated (7 up, 0 down); PMID 18160048, 19882681, 23447579, 9528858, 11704836, 19568323, 27494651, 19522736
- MAPK1: ExTRI2; PMID 21325296, 31400269
- AQP2: ExTRI2, NTNU Curated, DoRothEA_A (4 up, 0 down); PMID 21773745, 34308668, 22492943, 19190182, 31671521, 19996160
- PGR: ExTRI2; PMID 35292264
- GNLY: ExTRI2; PMID 37584500
- CYP11A1: ExTRI2, TRRUST, TFactS, GEREDB, NTNU Curated, DoRothEA_A (14 up, 0 down); PMID 11057754, 11864972, 17213386, 12530631, 8026494, 17218410, 29167276, 21083631 and 3 more
- KIF17: ExTRI2 (6 up, 0 down); PMID 25664020, 24836181, 21521616
- SLC18A2: ExTRI2, TFactS (2 up, 0 down); PMID 28627368, 12221195
- RNLS: ExTRI2 (2 up, 0 down); PMID 37315838
- BMPR2: ExTRI2 (3 up, 0 down); PMID 28578352, 34576190
- RRM2: ExTRI2, NTNU Curated (2 up, 0 down); PMID 11978967, 27801665
- TRH: ExTRI2, TRRUST, TFactS, NTNU Curated, DoRothEA_A (16 up, 1 down); PMID 11134186, 9827656, 18427988, 20136691, 12113951, 24732144, 21266205, 23000398 and 6 more
- AEBP1: ExTRI2; PMID 24201813
- VAMP8: ExTRI2; PMID 37776538
- ARID5A: ExTRI2 (3 up, 0 down); PMID 32302067
- FURIN: ExTRI2 (2 up, 0 down); PMID 25175744, 32060422
- VEGFA (vascular endothelial growth factor A): ExTRI2, NTNU Curated, DoRothEA_A (38 up, 2 down); PMID 17464208, 18471910, 17310988, 37776785, 26350463, 27808477, 11693260, 22796763 and 18 more
- SYT7: ExTRI2; PMID 31182641
- MSTN: ExTRI2, NTNU Curated (2 up, 0 down); PMID 24064350, 30025893, 28956216
- HSPA1A: ExTRI2, NTNU Curated, Pavlidis2021 (6 up, 0 down); PMID 24041570, 9850145, 30981428
- CDK11A: ExTRI2, TFactS, DoRothEA_A (2 up, 0 down); PMID 15087126
- DAB1: ExTRI2; PMID 18786638
- NFIL3: ExTRI2 (2 up, 0 down); PMID 32877713, 28416324
- POLK: ExTRI2; PMID 17099721
- TP53: ExTRI2, Pavlidis2021 (9 up, 2 down); PMID 19930465, 21295542, 36774778, 11119608, 15154850, 28357198, 33297760, 10848610 and 1 more
- LINC00473 (long independently transcribed non-coding RNA 473): ExTRI2 (4 up, 0 down); PMID 29353885, 37981063, 32304628, 27140397
- IFNG: ExTRI2, HTRI, TRRUST, TFactS, CytReg, NTNU Curated, Pavlidis2021, DoRothEA_A (31 up, 8 down); PMID 18641343, 11907114, 15879136, 20006311, 20685939, 7759501, 16713974, 12928400 and 12 more
- POLL: ExTRI2, NTNU Curated (2 up, 0 down); PMID 17099721
- NOX4: ExTRI2 (2 up, 0 down); PMID 24450852, 23407882
- TNFRSF9: ExTRI2; PMID 34864064
- NEDD4L: ExTRI2, NTNU Curated; PMID 24147136
- PCSK2: ExTRI2; PMID 35805082, 29204121
- B2M: ExTRI2; PMID 11673530
- MRM3: ExTRI2, NTNU Curated; PMID 12296377
- RPS27A: ExTRI2, NTNU Curated (2 up, 0 down); PMID 24646001
- KEAP1: ExTRI2; PMID 38165499
- TSHR: ExTRI2; PMID 19460852
- LPCAT1: ExTRI2; PMID 37875967
- CXCL10: ExTRI2 (2 up, 0 down); PMID 33478523, 17418381, 25493279
- EPHA2: ExTRI2; PMID 21344481
- SMAD7: ExTRI2 (6 up, 0 down); PMID 27840939, 28983617
- AIF1: ExTRI2; PMID 30964189
- ARG2: ExTRI2; PMID 37856999
- TOP2A: ExTRI2; PMID 8387155
- OPRM1: ExTRI2, NTNU Curated (4 up, 0 down); PMID 14645671, 15680959
- IL1B: ExTRI2, TFactS, CytReg (5 up, 3 down); PMID 10383163, 24038085, 7935442, 26357657, 30919957, 20042643, 14999073, 10936515 and 3 more
- ANG: NTNU Curated; PMID 10231433
- AGGF1: ExTRI2; PMID 35958407
- MLXIPL: ExTRI2; PMID 36208661
- CCR7: ExTRI2; PMID 19545899
- PCNA: ExTRI2, TFactS, NTNU Curated (16 up, 0 down); PMID 7721872, 12658356, 9114015, 17158882, 23618903, 35556229, 21826707, 12388835 and 7 more
- CDK5: ExTRI2 (5 up, 0 down); PMID 25055140, 15485494
- ABCB4: ExTRI2 (2 up, 0 down); PMID 16415092
- IL23A: ExTRI2 (5 up, 0 down); PMID 26189370, 22977257
- NT5E: ExTRI2 (5 up, 0 down); PMID 27430240, 37390211, 25644539
- SELL: ExTRI2; PMID 11516758
- RYR2: ExTRI2; PMID 21113126
- TEK: ExTRI2; PMID 26283324
- SLC8A1: ExTRI2 (2 up, 1 down); PMID 23224876, 22708976, 18079274, 35114589
- FSCN1: ExTRI2, NTNU Curated (2 up, 0 down); PMID 19340314, 30396928
- SQSTM1: TFactS; PMID 14973073

Repressed targets (156):
- BLACAT1: ExTRI2 (0 up, 2 down); PMID 7764561, 33376405
- ELN: ExTRI2; PMID 24525372, 21562428
- DLK1: ExTRI2; PMID 17071615
- ADCY6: ExTRI2; PMID 26932446
- SFTPB: ExTRI2, GEREDB, NTNU Curated (0 up, 4 down); PMID 11368910, 12161428
- KRT32: ExTRI2 (6 up, 1 down); PMID 15163620, 19420113
- GAB2: ExTRI2; PMID 35322464
- GRIP1: ExTRI2 (0 up, 2 down); PMID 23462962
- FLT1 (fms related receptor tyrosine kinase 1): ExTRI2, TRRUST, TFactS, GEREDB, NTNU Curated, DoRothEA_A (3 up, 1 down); PMID 7499271, 36451001
- SAA1: GEREDB; PMID 20444945
- BNIP3: ExTRI2 (1 up, 1 down); PMID 30056271
- RIPK3: ExTRI2 (1 up, 1 down); PMID 28676433
- ANXA1: ExTRI2, TFactS (2 up, 1 down); PMID 11121103, 34781202, 38144456
- IGF2R: ExTRI2 (0 up, 5 down); PMID 26610485
- CCN1: TFactS, GEREDB, NTNU Curated (1 up, 1 down); PMID 14973073, 19632997, 20191585
- CCL4: ExTRI2, CytReg, NTNU Curated (3 up, 5 down); PMID 16443828, 24038085, 18789903, 7835696
- CA9: ExTRI2 (0 up, 4 down); PMID 25843777
- CASP9: ExTRI2 (0 up, 2 down); PMID 19765564, 17593347
- PDGFRA: ExTRI2, GEREDB, NTNU Curated (3 up, 6 down); PMID 12130557, 33568640
- JUN: ExTRI2, TRRUST, TFactS, NTNU Curated, DoRothEA_A (4 up, 7 down); PMID 8647095, 10403485, 10471787, 2140898, 17482134, 35078109, 11739719, 32996013 and 1 more
- SLC9A6: ExTRI2; PMID 29567836
- MYCT1: ExTRI2 (0 up, 2 down); PMID 29563811
- NPR1: ExTRI2 (0 up, 3 down); PMID 32152395
- KRT8: ExTRI2 (1 up, 1 down); PMID 33061604
- KDM4A: ExTRI2; PMID 24519938
- FMR1: ExTRI2, NTNU Curated (1 up, 1 down); PMID 16500891, 22867433, 19436069, 31768670, 22993428, 30969437
- CDK4 (cyclin dependent kinase 4): ExTRI2; PMID 27458098
- GALNT1: TFactS; PMID 14973073
- IGFBP3: ExTRI2; PMID 23991634
- NR2F1: TRRUST, SIGNOR (0 up, 4 down); PMID 15955695
- ICA1: ExTRI2; PMID 12409289
- MIR9-1: ExTRI2; PMID 23185366
- NR2F6: TRRUST, SIGNOR (0 up, 4 down); PMID 15955695
- AQP8: ExTRI2; PMID 33456300
- ATF1: ExTRI2 (1 up, 1 down); PMID 10407170, 14593102
- CDH5: ExTRI2 (4 up, 1 down); PMID 32298238, 21549192
- PTEN: ExTRI2 (1 up, 1 down); PMID 28855544, 23019365
- KLF5: ExTRI2 (0 up, 6 down); PMID 37694332, 38147910
- MAPK14: ExTRI2; PMID 16449637
- DLX5: ExTRI2 (0 up, 3 down); PMID 30322210
- ROCK1: ExTRI2; PMID 27840939
- NR3C2: ExTRI2 (0 up, 2 down); PMID 32280303
- SPACA6: ExTRI2; PMID 29770701
- RAB27A: ExTRI2 (1 up, 1 down); PMID 25280339, 23991634, 36038012
- MIR1224: ExTRI2; PMID 33614242
- SCN8A: ExTRI2 (1 up, 1 down); PMID 37453670, 22427515
- ACTA2: ExTRI2 (2 up, 1 down); PMID 37884902, 29480949
- DCTN6: ExTRI2 (1 up, 2 down); PMID 25960164, 30666499, 33676941
- KDR: ExTRI2, GEREDB; PMID 10864920, 10864919
- NCOA2: ExTRI2; PMID 25986860
- HLA-DQB2: ExTRI2; PMID 25457987
- IFNB1: ExTRI2, NTNU Curated (1 up, 1 down); PMID 17296604, 1532252, 34756071
- CYP2E1: ExTRI2, NTNU Curated (2 up, 2 down); PMID 24373582, 38046176
- TNFRSF11B: ExTRI2 (0 up, 2 down); PMID 12364326, 15288767
- FOXA2: ExTRI2 (0 up, 2 down); PMID 38173934
- IRF4: ExTRI2; PMID 32014112
- ADARB1: ExTRI2, GEREDB (1 up, 2 down); PMID 16504939, 16504947
- SLC12A5: ExTRI2; PMID 27818163
- BBC3: ExTRI2 (1 up, 1 down); PMID 18647225, 12697808
- CCN2: ExTRI2 (1 up, 2 down); PMID 20053791, 26453611, 25107701
- BTG1: ExTRI2; PMID 17353275, 27188441
- PRDX3: ExTRI2 (1 up, 2 down); PMID 36933848
- TNFAIP1: ExTRI2 (0 up, 5 down); PMID 26398148, 37302538
- GRK5: ExTRI2; PMID 16957079
- DUOX2: ExTRI2; PMID 25960956, 35607956
- BGN: ExTRI2; PMID 22582394
- IDO1: ExTRI2; PMID 26995677
- IFT81: ExTRI2, TFactS; PMID 11130971
- CYP4F3: ExTRI2 (1 up, 1 down); PMID 11864972, 30100984
- SOX6: ExTRI2 (0 up, 2 down); PMID 35379817
- GAP43: ExTRI2, TFactS (1 up, 1 down); PMID 14973073, 25976303
- MTHFD1L: ExTRI2 (1 up, 1 down); PMID 34533844
- PMP22: ExTRI2; PMID 10806367
- RAB11A: ExTRI2; PMID 35278661
- CSNK2B: ExTRI2; PMID 19765564
- PKIG: ExTRI2; PMID 26328889
- CRYAB: ExTRI2 (0 up, 6 down); PMID 32554860, 34425033
- RUNX3: ExTRI2; PMID 21523770
- NF1: ExTRI2, TRRUST, TFactS, NTNU Curated, DoRothEA_A; PMID 10435592, 11175282, 23185366, 30137205, 26899345, 14647436
- CASP3: ExTRI2 (2 up, 3 down); PMID 37406926, 26431878, 16337876, 32809092, 25058046
- RHOA: ExTRI2 (0 up, 2 down); PMID 27840939, 22049513
- DAPK1: ExTRI2 (0 up, 2 down); PMID 37406926
- DOCK11: ExTRI2; PMID 8387155
- PTPN1: ExTRI2 (2 up, 1 down); PMID 33782381
- FGF21: ExTRI2 (1 up, 3 down); PMID 35628302, 29192248
- RPS6KA5: ExTRI2 (1 up, 1 down); PMID 17397860, 18562618
- ANGPTL2: TFactS; PMID 14973073
- MDM2: ExTRI2, NTNU Curated (0 up, 7 down); PMID 21295542
- MCM5: ExTRI2, NTNU Curated (0 up, 4 down); PMID 24038359
- ARHGAP32: ExTRI2; PMID 24877561
- ADIPOR1: ExTRI2; PMID 23568554
- FGF2: ExTRI2, NTNU Curated (2 up, 1 down); PMID 23485603, 33045372, 11403938
- CRHR1: ExTRI2 (0 up, 2 down); PMID 12121497, 20233629
- ADAR: ExTRI2; PMID 25686251
- NDN: ExTRI2, NTNU Curated (0 up, 7 down); PMID 21862615, 31433978
- MIR186 (microRNA 186): ExTRI2 (0 up, 3 down); PMID 33061604
- AXIN2: ExTRI2 (0 up, 2 down); PMID 37944015
- RIPK1: ExTRI2; PMID 28676433
- ITGA1: ExTRI2; PMID 22726539
- ZNF268: ExTRI2, NTNU Curated (1 up, 1 down); PMID 16787922, 18375384
- CHEK1: ExTRI2, NTNU Curated (0 up, 2 down); PMID 24038359
- TRAF6: ExTRI2 (0 up, 2 down); PMID 35217880
- AKNA (AT-hook transcription factor): ExTRI2; PMID 29079362
- LORICRIN: GEREDB, NTNU Curated; PMID 12200429
- LHCGR: ExTRI2 (1 up, 1 down); PMID 36293309, 34697294
- MAPT: ExTRI2 (0 up, 5 down); PMID 25720403
- MLKL: ExTRI2; PMID 28676433
- SREBF1: ExTRI2 (1 up, 2 down); PMID 17669268, 33066354, 26147081
- AQP7: ExTRI2 (0 up, 2 down); PMID 33132060
- WDR1: ExTRI2; PMID 31651553
- FIGN: ExTRI2; PMID 28302752
- SELE: ExTRI2 (1 up, 2 down); PMID 27789289, 12866405, 18492825
- CRBN: ExTRI2; PMID 35380709
- RELA: ExTRI2 (1 up, 1 down); PMID 29059172, 33256199, 26978739
- CDK2: ExTRI2 (1 up, 1 down); PMID 34916557, 27458098
- COXFA4: TFactS; PMID 14973073
- SNAI2: TRRUST, SIGNOR (0 up, 4 down); PMID 15955695
- CSRP2: TFactS; PMID 14973073
- MIR199A2: ExTRI2; PMID 25187622
- VDAC1: ExTRI2 (0 up, 2 down); PMID 26472185
- CUL4A: ExTRI2 (3 up, 1 down); PMID 30666499
- ADRB2: ExTRI2, TFactS; PMID 29455573
- SNAI1: ExTRI2, TRRUST, SIGNOR (1 up, 4 down); PMID 15955695, 24760275, 22726539
- CPD: TFactS; PMID 14973073
- MMP7: ExTRI2; PMID 31656093
- CCNB1 (cyclin B1): ExTRI2, GEREDB (1 up, 2 down); PMID 19435810, 25418728, 19258499, 30021350
- PAX7: ExTRI2; PMID 26632666
- MIR203A: ExTRI2; PMID 21707582
- EPHB1 (EPH receptor B1): ExTRI2 (1 up, 2 down); PMID 31239867, 18616461, 34153666, 34455975
- TNFAIP3: ExTRI2; PMID 36434066
- SLC1A3: ExTRI2, TFactS, NTNU Curated; PMID 18371048
- BACE1: ExTRI2 (6 up, 3 down); PMID 28668332, 28855330, 35491023, 28683457, 33519376, 25854934, 17168646
- SNCA: ExTRI2 (1 up, 1 down); PMID 24613828, 35784012
- GSS: ExTRI2; PMID 34179023
- TNF: ExTRI2, CytReg, GEREDB, NTNU Curated (6 up, 10 down); PMID 24038085, 20619468, 9813054, 10551799, 12606779, 20303596, 34001657, 26978739 and 11 more
- PRLHR: ExTRI2, GEREDB (0 up, 2 down); PMID 11923475
- RAB3D: ExTRI2; PMID 38173934
- C3: ExTRI2, NTNU Curated (0 up, 2 down); PMID 21172805
- ADORA2A: ExTRI2, TFactS (1 up, 2 down); PMID 15689617
- PLK4: ExTRI2, NTNU Curated (0 up, 2 down); PMID 15967108
- BAX (BCL2 associated X, apoptosis regulator): ExTRI2 (5 up, 5 down); PMID 22219213, 34425033, 12435435, 36830589, 33531986, 37070458, 32809092, 21765100 and 3 more
- PTCH1: ExTRI2, GEREDB (2 up, 1 down); PMID 11171337
- ATAD2 (ATPase family AAA domain containing 2): ExTRI2; PMID 32437028
- MUSK: ExTRI2, NTNU Curated (2 up, 7 down); PMID 15964791
- HSPG2: ExTRI2; PMID 35460759
- WNT1: ExTRI2; PMID 26001136
- HPGDS: ExTRI2; PMID 20063885
- DCX: ExTRI2 (1 up, 1 down); PMID 19553437, 19633294
- DLX6: ExTRI2 (1 up, 1 down); PMID 35093327
- BCL2L11: ExTRI2, TRRUST (1 up, 1 down); PMID 20367563, 22158476, 24722832
- CD1A: ExTRI2, NTNU Curated (0 up, 2 down); PMID 17082618, 27094031
- ARPC3: TFactS; PMID 14973073
- DKK2: TFactS; PMID 14973073
- TFAP2A: ExTRI2, TFactS, GEREDB, NTNU Curated (0 up, 8 down); PMID 20805990, 21147226
- CCDC6: ExTRI2 (1 up, 1 down); PMID 26835423, 22655027
- CALCR: ExTRI2; PMID 37693440

Targets with no sign in the literature, given a positive sign by the database's default rules (284):
- ACTN1: ExTRI2; PMID 22387315
- ADCY2 (adenylate cyclase 2): ExTRI2; PMID 21853033
- ADCY8: TFactS
- ADRA1A: TRRUST, TFactS, DoRothEA_A; PMID 10520459
- ADRA1B: TFactS
- AIM2: ExTRI2; PMID 33505023
- AKT3: ExTRI2; PMID 33297760
- ALDH3A1 (aldehyde dehydrogenase 3 family member A1): TFactS
- ANTXR2 (ANTXR cell adhesion molecule 2): ExTRI2; PMID 26703731
- APOH: ExTRI2; PMID 17854747
- AQP1: ExTRI2; PMID 31875565
- ARRB2: ExTRI2; PMID 21644508
- ASNS: ExTRI2; PMID 35174151
- ATP1A1: TFactS, GEREDB; PMID 7659506
- ATP1B1: ExTRI2; PMID 30021947, 26432356
- ATP6V1B1: ExTRI2; PMID 30648263
- BARX2: TFactS
- BCL2L2: ExTRI2; PMID 17336089
- BDKRB2: ExTRI2, TRRUST, NTNU Curated; PMID 15632413, 17344422
- BEX1: ExTRI2; PMID 21853033
- BICD1: ExTRI2; PMID 21853033
- BMP10: ExTRI2; PMID 34907172
- BST1: ExTRI2; PMID 9030974
- BTF3P11: ExTRI2; PMID 20599715
- CACNG2: ExTRI2; PMID 38033343
- CALB1: ExTRI2; PMID 30150605
- CATSPER1: ExTRI2; PMID 30017233, 23313885
- CCKBR: GEREDB; PMID 17889508
- CCL17: ExTRI2; PMID 31273643
- CCND3: ExTRI2, NTNU Curated; PMID 18160048
- CCNE2: ExTRI2; PMID 21900400
- CD28: ExTRI2; PMID 12896977
- CD3D: TFactS, GEREDB; PMID 8144959
- CD8A (CD8 subunit alpha): TFactS
- CDKN2A (cyclin dependent kinase inhibitor 2A): HTRI; PMID 19340300
- CGB3 (chorionic gonadotropin subunit beta 3): ExTRI2; PMID 1649392
- CHAC1: ExTRI2, NTNU Curated; PMID 23615711
- CHRM1: ExTRI2; PMID 34705126
- CHSY1: ExTRI2; PMID 36047655
- CLCN5: ExTRI2; PMID 15086899
- CLEC4D: ExTRI2; PMID 36182775
- CMTM2: ExTRI2; PMID 30321752
- CNTN3: ExTRI2; PMID 35805082
- COMT: TFactS
- COX8A: IntAct; PMID 24315104
- CPE: ExTRI2; PMID 21853033
- CREB3L1: ExTRI2; PMID 33150680
- CREB3L4: ExTRI2; PMID 15938716
- CST3 (cystatin C): ExTRI2; PMID 10441490
- CTF1: ExTRI2, TFactS; PMID 10860769
- CTH: ExTRI2; PMID 25934094
- CTNNAL1: ExTRI2; PMID 22359570
- CTNNBL1: ExTRI2; PMID 30446701
- CUL4B: ExTRI2; PMID 32710193
- CYP11B1: TRRUST, TFactS, DoRothEA_A; PMID 11196473
- CYP2D6: ExTRI2; PMID 37833431
- CYP2U1: ExTRI2; PMID 30858141
- CYP46A1: ExTRI2; PMID 31981724
- DEFB1: ExTRI2; PMID 31994826
- DIABLO: ExTRI2, GEREDB; PMID 17320350
- DIO2: ExTRI2, TFactS, NTNU Curated, DoRothEA_A; PMID 21704117, 12082130
- DUT: ExTRI2; PMID 10794525
- DYRK1A: ExTRI2; PMID 22876196
- E2F6: ExTRI2; PMID 32710193
- ELAVL2: ExTRI2; PMID 35923698
- EP300: ExTRI2; PMID 34425033
- ERBB2 (erb-b2 receptor tyrosine kinase 2): TRRUST, TFactS, DoRothEA_A; PMID 10698518
- ETV4: ExTRI2; PMID 10915220
- F3 (coagulation factor III, tissue factor): TFactS
- FAS: TFactS
- FGF1: ExTRI2; PMID 26944191
- FIS1 (fission, mitochondrial 1): ExTRI2; PMID 28942427
- FKTN: ExTRI2, GEREDB, NTNU Curated; PMID 15893581
- FOXE1: ExTRI2; PMID 30652527
- FOXO3: IntAct; PMID 24298014
- FZD6: ExTRI2, NTNU Curated; PMID 21937024
- GABBR1: ExTRI2; PMID 15240803
- GABPA: ExTRI2, TRRUST; PMID 10585419, 29915361
- GABRB3 (gamma-aminobutyric acid type A receptor subunit beta3): ExTRI2; PMID 21853033
- GAD2: ExTRI2, NTNU Curated; PMID 20739478
- GADD45A: ExTRI2; PMID 22726539
- GH2: TFactS
- GINS4 (GINS complex subunit 4): ExTRI2; PMID 30446701
- GJB1: ExTRI2; PMID 31152452
- GLA: ExTRI2; PMID 11369700
- GNE (glucosamine (UDP-N-acetyl)-2-epimerase/N-acetylmannosamine kinase): ExTRI2; PMID 15469965
- GRB2: ExTRI2; PMID 34455975
- GRIN2C: ExTRI2; PMID 26899345
- GRK2: ExTRI2; PMID 12054854
- GRK6: ExTRI2; PMID 33600497
- GRM5: ExTRI2; PMID 36105302
- GSTCD: ExTRI2; PMID 37609638
- HCRTR2: HTRI, Pavlidis2021; PMID 20156195
- HFE (homeostatic iron regulator): ExTRI2; PMID 9931446
- HGH1: ExTRI2; PMID 8294429
- HLA-B (major histocompatibility complex, class I, B): ExTRI2; PMID 27521225
- HLA-C: ExTRI2; PMID 18511806
- HLA-DPB1: TFactS
- HLA-DQB1: TRRUST, DoRothEA_A; PMID 1324879
- HLA-DRA: ExTRI2, TFactS, NTNU Curated, DoRothEA_A; PMID 16730065
- HOMER1: ExTRI2; PMID 32222559, 35999325
- HSD3B2 (hydroxy-delta-5-steroid dehydrogenase, 3 beta- and steroid delta-isomerase 2): ExTRI2; PMID 29757997
- HSPA4 (heat shock protein family A (Hsp70) member 4): ExTRI2; PMID 25312646
- HTR6: ExTRI2; PMID 33357407
- HTT: ExTRI2, NTNU Curated; PMID 22399227
- ID3 (inhibitor of DNA binding 3): ExTRI2; PMID 18160048
- IFNA4: NTNU Curated; PMID 16380379
- IGF2 (insulin like growth factor 2): ExTRI2; PMID 22341662
- IGHD: ExTRI2; PMID 16799696
- IL36A: ExTRI2; PMID 26066982
- IL5RA: ExTRI2, TRRUST, TFactS, NTNU Curated, DoRothEA_A; PMID 9742933
- ING3: ExTRI2; PMID 23608533
- INHA: TFactS, NTNU Curated; PMID 16269517
- INHBA: TFactS
- JUND: ExTRI2; PMID 1331648
- KAT7: TFactS
- KCNC1: ExTRI2, TFactS; PMID 14985434
- KCNMA1: NTNU Curated; PMID 19243452
- KDM4B: ExTRI2; PMID 29633065
- KIR3DL1: ExTRI2; PMID 17315044
- KLF10: ExTRI2; PMID 20155803
- KMT2A: GEREDB; PMID 11259575
- KPNA2 (karyopherin subunit alpha 2): ExTRI2; PMID 36522613
- KRT5: ExTRI2; PMID 19435810
- LAIR1: ExTRI2; PMID 29958461
- LAT (linker for activation of T cells): TFactS
- LDHC: ExTRI2, GEREDB, NTNU Curated; PMID 18930904
- LHX8 (LIM homeobox 8): TFactS
- LIPE (lipase E, hormone sensitive type): ExTRI2; PMID 26506094
- LRRTM2: ExTRI2; PMID 25527504
- LTB: ExTRI2, NTNU Curated; PMID 21248773
- LTF (lactotransferrin): TFactS
- MALAT1: ExTRI2, HTRI, NTNU Curated; PMID 20149803
- MAOA: ExTRI2; PMID 30021838
- MAP1LC3A: ExTRI2; PMID 33368684
- MAPK8IP1: ExTRI2; PMID 23700525
- MAPKAPK2: ExTRI2; PMID 9528766
- MAPKAPK5: ExTRI2; PMID 19484198
- MBNL1: ExTRI2; PMID 35421923
- MC4R: ExTRI2; PMID 21209091
- MCM8: ExTRI2; PMID 32433928
- ME2: TFactS
- MFN2: ExTRI2; PMID 30136162
- MGAM: NTNU Curated; PMID 20425755
- MIR328: ExTRI2; PMID 25605016
- MOG: TFactS
- MPP7: ExTRI2; PMID 29091764
- MRPL49 (mitochondrial ribosomal protein L49): IntAct; PMID 24315104
- MRPS18B: IntAct; PMID 24315104
- MSMB: TRRUST, TFactS, DoRothEA_A; PMID 9704017
- MTDH (metadherin): ExTRI2; PMID 32251289
- MTOR: ExTRI2; PMID 19258499
- MYB: ExTRI2, NTNU Curated; PMID 10397175
- NAGS: ExTRI2, NTNU Curated; PMID 22383952
- NCAM1: ExTRI2; PMID 22449227
- NDUFV1: IntAct; PMID 24315104
- NELFE: ExTRI2; PMID 8164647
- NFKB: NTNU Curated; PMID 18287226
- NFKB1: NTNU Curated; PMID 18287226
- NFKB2: NTNU Curated; PMID 18287226
- NKX2-5 (NK2 homeobox 5): GEREDB; PMID 19765572
- NLRP3: ExTRI2; PMID 34356813
- NOCT: TFactS, NTNU Curated; PMID 12370297
- NPPA: TFactS
- NPY1R: ExTRI2; PMID 24488767
- NPY2R: ExTRI2; PMID 26899345
- NR1D1: ExTRI2; PMID 26762765
- NR5A1: TFactS
- NRAS: TFactS
- NRG3 (neuregulin 3): ExTRI2; PMID 23999525
- OIT3 (oncoprotein induced transcript 3): ExTRI2; PMID 25824785
- OXNAD1: IntAct; PMID 24315104
- OXT: ExTRI2; PMID 31028003
- PAH: ExTRI2, TFactS, NTNU Curated; PMID 11762195
- PANX1: ExTRI2; PMID 25376229
- PAPPA: ExTRI2; PMID 31990681
- PARD6A: ExTRI2; PMID 23762244
- PCDHB11 (protocadherin beta 11): TFactS
- PCSK6: ExTRI2; PMID 9378725
- PDE4D: GEREDB; PMID 15937214
- PDHA2: TFactS
- PDPN: ExTRI2; PMID 36153410
- PITX2: ExTRI2, TFactS, Pavlidis2021; PMID 18424556
- PKLR: NTNU Curated; PMID 19406844
- PLAU: ExTRI2, TRRUST; PMID 11776974, 7624151
- PNOC: ExTRI2, GEREDB, NTNU Curated; PMID 12203390, 22542942, 25677772
- POLG2: TFactS
- POLR2J4: ExTRI2; PMID 31515467
- PORCN: ExTRI2; PMID 16935438
- PPP2R2D: ExTRI2; PMID 24499112
- PPP3CB: ExTRI2; PMID 26899345
- PRKAA1: ExTRI2; PMID 32403258
- PRKAA2: ExTRI2; PMID 32403258
- PRKAR1A: ExTRI2; PMID 21853033, 26899345
- PRKCE: ExTRI2, NTNU Curated; PMID 17202284, 16783639
- PRKCH (protein kinase C eta): ExTRI2; PMID 34805265
- PRKCZ: ExTRI2; PMID 36682583
- PSEN2 (presenilin 2): ExTRI2; PMID 17587310
- PTH: TFactS
- PTK6: ExTRI2; PMID 23608533
- PWAR1: ExTRI2; PMID 20805990
- RAB27B: ExTRI2; PMID 30342032
- RACK1: ExTRI2; PMID 19341783
- RAD18: ExTRI2; PMID 32433928
- RARB: TFactS, DoRothEA_A; PMID 2153268, 2164682, 7969156
- RBM8A: ExTRI2; PMID 11549886
- RELB: NTNU Curated; PMID 18287226
- RETN: ExTRI2; PMID 16076545
- RND3: ExTRI2; PMID 23762244
- RNF2: ExTRI2; PMID 31144530
- RP1: ExTRI2, TRRUST; PMID 11593399
- RPS6KA1: ExTRI2; PMID 11744021
- RRM2B: TRRUST, TFactS, DoRothEA_A; PMID 11978967
- S1PR5: ExTRI2; PMID 34805265
- SCG3: ExTRI2; PMID 21853033
- SDC4: ExTRI2, GEREDB; PMID 19212692
- SDHA: ExTRI2; PMID 36005845
- SDHB: ExTRI2; PMID 36005845
- SEC14L3 (SEC14 like lipid binding 3): ExTRI2; PMID 28383034
- SENP1: ExTRI2; PMID 34276383
- SERPINA1: ExTRI2; PMID 1493046
- SFTPA2 (surfactant protein A2): TFactS
- SH3TC2: ExTRI2; PMID 24833716
- SHBG: ExTRI2, TFactS; PMID 15112319
- SHH: ExTRI2; PMID 11290288
- SHROOM3: ExTRI2; PMID 34781202
- SIAH2: ExTRI2; PMID 29615453
- SKIL: NTNU Curated; PMID 17625116
- SLC19A1: TRRUST, TFactS, DoRothEA_A; PMID 11078737
- SLC25A21: TFactS
- SLC25A37: ExTRI2; PMID 36674431
- SLC26A3: ExTRI2; PMID 9218534
- SLC39A1: ExTRI2, TRRUST, NTNU Curated; PMID 19026724
- SLC6A4: ExTRI2; PMID 9326263
- SLC9A1 (solute carrier family 9 member A1): TFactS
- SMARCA1: ExTRI2, NTNU Curated; PMID 18243132
- SMN2: ExTRI2; PMID 23467345
- SMO: ExTRI2; PMID 32784501
- SMS (spermine synthase): ExTRI2; PMID 9521699
- SNORA73A: ExTRI2; PMID 2545919
- SOS1: ExTRI2; PMID 34455975
- SOST: ExTRI2; PMID 33159018
- SRGAP1: ExTRI2; PMID 18294709
- SRPRB: ExTRI2; PMID 15112319, 8592521, 22932066
- STOM: ExTRI2; PMID 8825639
- SUGT1: ExTRI2; PMID 16822311
- SULF2: ExTRI2; PMID 30446701
- TACSTD2: ExTRI2; PMID 23610368
- TAGLN: NTNU Curated; PMID 11988486
- TAT: ExTRI2, TFactS; PMID 1714382, 7984151
- TCEAL2: ExTRI2; PMID 35421923
- TCERG1L: ExTRI2; PMID 24499112
- TCF3: ExTRI2; PMID 1826660
- TCL1A: ExTRI2; PMID 17548807
- TEAD1: ExTRI2; PMID 18558506
- TGM1 (transglutaminase 1): TFactS
- THOP1: ExTRI2, GEREDB; PMID 12911328
- TIMM50: ExTRI2, NTNU Curated; PMID 21621504
- TIMP1: ExTRI2, TFactS; PMID 18718863
- TINAGL1: TFactS
- TLR2: NTNU Curated; PMID 17728249
- TMEM174: ExTRI2; PMID 24223660
- TNFRSF1A: ExTRI2; PMID 16134057
- TPM1: ExTRI2; PMID 19103994
- TPT1: ExTRI2, NTNU Curated; PMID 16859841
- TRBV20OR9-2: ExTRI2; PMID 9058782
- TWF2: TFactS
- UBE2I: TFactS
- UCA1: ExTRI2; PMID 30628639
- UCHL1: ExTRI2, NTNU Curated; PMID 21210816
- UCP3: ExTRI2; PMID 18669938
- UGT1A1: ExTRI2; PMID 37317906
- UGT8: HTRI, TFactS, DoRothEA_A; PMID 15229398
- ULK3: ExTRI2; PMID 18294709
- UQCRQ: IntAct; PMID 24315104
- VCP: ExTRI2; PMID 16822311
- VNN2: ExTRI2; PMID 30446701
- WARS2: IntAct; PMID 24315104
- XPC: ExTRI2, TRRUST, NTNU Curated; PMID 21507255
- YWHAG: ExTRI2; PMID 28745316
- YWHAZ: ExTRI2; PMID 24690670
- YY1: TFactS
- ZNF436: ExTRI2; PMID 31178130
- ZNF667: NTNU Curated; PMID 20488243
